cyanazine
Cricetulus griseus, Comparative Toxicogenomics Database, MeSH C007168

Cyanazine results in increased mutagenesis of protein:
- HPRT1 (PMID 8379213)
